trans,trans,cis-Geranylgeranyl diphosphate
KEGG compound C11356
Also called: trans,trans,cis-Geranylgeranyl pyrophosphate; Geranylneryl diphosphate; 2-cis,6-trans,10-trans-Geranylgeranyl diphosphate

Properties
  Formula: C20H36O7P2
  Exact mass: 450.1936
  Mol weight: 450.44

Reactions
  trans,trans-Farnesyl diphosphate + Isopentenyl diphosphate <=> trans,trans,cis-Geranylgeranyl diphosphate + Diphosphate (R05555, EC 2.5.1.-)
  trans,trans,cis-Geranylgeranyl diphosphate + Isopentenyl diphosphate <=> di-trans,poly-cis-Pentaprenyl diphosphate + Diphosphate (R08748, EC 2.5.1.-)

Pathways
  Biosynthesis of terpenoids and steroids (map01062)

Classification
  Lipids > PR  Prenol lipids > PR01 Isoprenoids > PR0104 C20 isoprenoids (diterpenes) > PR010401 Acyclic diterpenoids
  Phytochemical compounds > Terpenoids > Diterpenoids (C20) > Linear diterpenes

Cross-references
  PubChem: 13531
  ChEBI: 10698
  LIPIDMAPS: LMPR0104010003
  J-GLOBAL: J1.283.779H
